# Maltodextrin
KEGG compound C01935
Also called: Maltodextrin(n); Maltodextrin(n-2); n+2 Maltodextrin; Linear maltodextrin; Maltooligosaccharide

[Properties]
  Formula: H2O(C6H10O5)n

[Reactions]
  Maltodextrin <=> 1-alpha-D-[(1->4)-alpha-D-Glucosyl](n-1)-alpha-D-glucopyranoside (R01824, EC 5.4.99.15)
  Cyclomaltodextrin + H2O <=> Maltodextrin (R03122, EC 3.2.1.54)
  1-alpha-D-[(1->4)-alpha-D-Glucosyl](n-1)-alpha-D-glucopyranoside + H2O <=> alpha,alpha-Trehalose + Maltodextrin (R11256, EC 3.2.1.141)
  Starch + n H2O <=> (n+1) Maltodextrin (R11261, EC 3.2.1.68)
  Maltodextrin + H2O <=> Maltose (R11262, EC 3.2.1.1, 3.2.1.133)

[Pathways]
  Starch and sucrose metabolism (map00500)
  Metabolic pathways (map01100)
  Biosynthesis of secondary metabolites (map01110)
  ABC transporters (map02010)

[Modules]
  Trehalose biosynthesis, D-glucose-1P => trehalose (M00565)

[Comment]
  Same as: D02329 G10495

[Cross-references]
  CAS: 9050-36-6
  PubChem: 5040
  ChEBI: 18398
